Enolase (gene ENO, UniProt P64081, HMDBP13134); also called 2-phospho-D-glycerate hydro-lyase, 2-phosphoglycerate dehydratase

Organism: Streptococcus agalactiae 2603V/R
EC: 4.2.1.11
Specific function: Catalyzes the reversible conversion of 2-phosphoglycerate into phosphoenolpyruvate. It is essential for the degradation of carbohydrates via glycolysis.
Domains: Enolase_C (PF00113), Enolase_N (PF03952)

Pathways:
Biosynthesis of amino acids (map01230); Biosynthesis of secondary metabolites (map01110); Carbon metabolism (map01200); glycolysis; Glycolysis / Gluconeogenesis (map00010); Methane metabolism (map00680); Microbial metabolism in diverse environments (map01120); RNA degradation (map03018)

Gene Ontology:
Biological process: glycolysis
Cellular component: cell surface; extracellular region; phosphopyruvate hydratase complex
Molecular function: magnesium ion binding; phosphopyruvate hydratase activity

References:
PMID 12200547